Avermectin B1b (cpd08764) in ModelSEED biochemistry

formula C47H70O14, charge 0, mass 858.0; SMILES CO[C@H]1C[C@H](O[C@H]2[C@H](C)O[C@@H](O[C@@H]3/C(C)=C/C[C@@H]4C[C@@H](C[C@]5(C=C[C@H](C)[C@@H](C(C)C)O5)O4)OC(=O)[C@@H]4C=C(C)[C@@H](O)[C@H]5OC/C(=C\C=C\[C@@H]3C)[C@]54O)C[C@@H]2OC)O[C@@H](C)[C@@H]1O; InChIKey ZFUKERYTFURFGA-PVVXTEPVSA-N

KEGG C11967; MetaCyc CPD-12964

Formed in:
- dTDP-L-oleandrose + Avermectin B1b monosaccharide <=> H+ + dTDP + Avermectin B1b (rxn04358, EC 2.4.1.-)
- H2O [inside] + ATP [inside] + Avermectin B1b [inside] => ADP [inside] + Phosphate [inside] + H+ [inside] + Avermectin B1b [outside] (rxn18731, EC 3.6.3.44)